Regulon: BglR regulon
Organism: Colwellia psychrerythraea 34H
Source: RegPrecise 3
Regulator type: Transcription factor
Regulation mode: repressor
Size: 12 genes in 4 operons
Method: comparative genomics reconstruction; positions are relative to the first gene's start codon
Biological process: Beta-glucosides utilization
Effector: Beta-glucoside
Regulator family: LacI
Regulator locus tag: CPS_3709
Regulog: BglR - Alteromonadales

Regulated operons:
- omp(Bgl)1-trpH1-trpH2. Sites: AAATGTAAGCGCTTACAAAT at -449 (score 6.5); TTATGTAAGCGCTTACATTT at -240 (score 6.8); TTATGTAAGCGCTTACACCA at -165 (score 6.2). Genes: omp(Bgl)1 (CPS_3698): Predicted beta-glucoside specific TonB-dependent outer membrane receptor; trpH1 (CPS_3699): putative tryptophan halogenase; trpH2 (CPS_3700): putative tryptophan halogenase.
- glcP. Sites: TTATGTGAGCGCTTACAAAA at -271 (score 6.2); GGATGTAAGCGCTTACATTT at -216 (score 6). Genes: glcP (CPS_3705): Predicted glucose transporter in beta-glucoside utilization gene cluster.
- bglA1-bglT2-bglT-bglR-glk. Sites: AAATGTAAGCGCTTACATCC at -126 (score 6.2); TTTTGTAAGCGCTCACATAA at -71 (score 6). Genes: bglA1 (CPS_3706): Cytoplasmic beta-glucosidase (EC 3.2.1.21); bglT2 (CPS_3707): Predicted beta-glucoside transporter, MFS family; bglT (CPS_3708): Predicted beta-glucoside transporter, GPH family; bglR (CPS_3709): Transcriptional regulator of beta-glucosides utilization, LacI family; glk (CPS_3710): Glucokinase, ROK family (EC 2.7.1.2).
- CPS_3697-celP-gntK. Site: ATTTGTAAGCGCTTACATTT at -108 (score 6.6). Genes: CPS_3697: Predicted beta-glucoside transporter, GPH family; celP (CPS_3696): Cellobiose phosphorylase; gntK (CPS_3695): Gluconokinase (EC 2.7.1.12).
